WTIP (Wilms tumor 1 interacting protein)
Signalling relations curated in SPIKE. Organism: Homo sapiens.

Interacts with: RARA [PMID 20133701]